Organism: Mus musculus

Receptors in cell-cell communication lists:
- H2-K1|H2-D1|H2-Q4|H2-Q7|H2-Q10: listed by Baccin 2020; membrane ligand; curators' verdict: correct; KEGG map 04650

Ligand: Klra7
Protein name: Killer cell lectin-like receptor 7